MNXR159214: Transport of L-Kynurenine

Reaction: L-kynurenine [side 1] + L-phenylalanine [side 2] = L-kynurenine [side 2] + L-phenylalanine [side 1]
Mass and charge balanced. Transport between compartments.

The same reaction in each source database:
- BiGG LKYNRtr2 (Transport of L-Kynurenine): L-Phenylalanine [extracellular] + L Kynurenine C10H12N2O3 [cytosol] = L-Phenylalanine [cytosol] + L Kynurenine C10H12N2O3 [extracellular]
- VMH LKYNRtr2: L-phenylalanine [cytosol] + L-kynurenine [extracellular] => L-kynurenine [cytosol] + L-phenylalanine [extracellular]
